Cross-talk between peripheral and central immune system on neurodegenerative susceptibility
Neurodegenerative Susceptibility During Maternal Nutritional Programing: Are Central and Peripheral Innate Immune Training Relevant?. Marcela Cárdenas-Tueme, et al. Front Neurosci. 2020;14:13. PMC7010854, F3

Cross-talk between peripheral and central immune system on neurodegenerative susceptibility. (A) Peripheral immune system regulates neurodegeneration. Under a physiological scenario, Foxp3 + T cells are released from the liver to circulation reaching the central nervous system (CNS) positively modulating neuronal survival, whereas soon after a chronic activation Foxp3 + T cells become overactive promoting neuronal death. Likewise, activation of the inflammasome pathway in the liver produces IL-1β and TNF-α which exacerbate neurodegeneration. (B) Central immune system regulates neurodegeneration. Astrocytes secrete extracellular vesicles (EV) to the circulation reaching the liver and positively modulating the NF-κB transcriptional activation program, which includes IL-1β, TNF-α and CCL2 synthesis and release. This pro-inflammatory profile has been reported to contribute centrally to neuronal damage.

Text mining of the figure suggests these Homo sapiens genes: TNF, CCL2, FOXP3, IL16, NFKB1, NFKB2, REL, RELA, RELB
